Pathway figure: Specialized Pro-resolving Mediators (SPMs) in the implantation and placentation phases of pregnancy
Paper: Specialized pro-resolving mediators: key regulators in placental function and pregnancy complications. Luisa G. Sousa, et al. J Mol Med (Berl). 2025 Jun 7;103(8). PMC12343707, F3
Candidate Homo sapiens genes, from OCR of the figure and alias matching: IGFBP1, PRL, MMP9, CDH1

Caption: Specialized Pro-resolving Mediators (SPMs) in the implantation and placentation phases of pregnancy. In the implantation phase, SPMs downregulate stromal decidualization markers (IGFBP-1, PRL), migration and proliferation factors (MMP9, HCG, pPI3 K/pAKT), and epithelial-mesenchymal transition (EMT), while increasing markers such as E-cadherin, β-catenin, vimentin, fibronectin, and VEGF. During placentation, SPMs promote macrophage activation and recruitment, support the M2 phenotype by increasing IL-10 production, and inhibit the NF-κB pathway. Furthermore, SPMs enhance capillary formation and mitigate adverse processes such as caspase-1 activation, trophoblast apoptosis, lipid peroxidation, endothelial hyperpermeability, and endothelial-polymorphonuclear cell (PMN) adhesion. Red arrows indicate downregulation while green arrows indicate upregulation. The figure label represents the cell types involved, including endometrial stromal cells (ESCs), human umbilical vein endothelial cells (HUVECs), trophoblasts, macrophages, and PMNs
